Equation: 5'-deoxyadenosine + phosphate = 5-deoxy-alpha-D-ribose 1-phosphate + adenine
Left side:
- 5'-deoxyadenosine: CHEBI:17319; formula C10H13N5O3, charge 0; SMILES C[C@H]1O[C@@H](n2cnc3c(N)ncnc32)[C@H](O)[C@@H]1O
- phosphate [hydrogenphosphate]: CHEBI:43474; formula HO4P, charge -2; SMILES O=P([O-])([O-])O
Right side:
- 5-deoxy-alpha-D-ribose 1-phosphate [5-deoxy-α-D-ribose 1-phosphate(2−)]: CHEBI:58749; formula C5H9O7P, charge -2; SMILES C[C@H]1O[C@H](OP(=O)([O-])[O-])[C@H](O)[C@@H]1O
- adenine: CHEBI:16708; formula C5H5N5, charge 0; SMILES Nc1ncnc2[nH]cnc12
Reaction SMILES (left to right): C[C@H]1O[C@@H](N2C=NC3=C(N)N=CN=C32)[C@H](O)[C@@H]1O.O=P([O-])([O-])O>>C[C@H]1O[C@H](OP(=O)([O-])[O-])[C@H](O)[C@@H]1O.NC1=C2N=CNC2=NC=N1
Status: approved, chemically balanced.

Enzymes curated in Swiss-Prot (1 proteins, 1 organisms):
- Rhodospirillum rubrum (strain ATCC 11170 / ATH 1.1.1 / DSM 467 / LMG 4362 / NCIMB 8255 / S1): mtnP (Q2RXH9; physiological direction left-to-right; experimental; PMID:31950558)

Literature: PMID:6164373

Enzyme classification: EC 2.4.2.28, S-methyl-5'-thioadenosine phosphorylase
Cross-references: MetaCyc RXN-14304
Rhea entry RHEA:24869.
